Organism: Escherichia coli O7:K1 (strain IAI39 / ExPEC)

Member: Glycogen synthase, gene glgA (ECIAI39_3910), UniProt B7NMJ4, EC 2.4.1.21
  [(1->4)-alpha-D-glucosyl](n) + ADP-alpha-D-glucose = [(1->4)-alpha-D-glucosyl](n+1) + ADP + H(+) [RHEA:18189]
  Function: Synthesizes alpha-1,4-glucan chains using ADP-glucose.
  Evidence for the pathway: by sequence model
Member: Glucose-1-phosphate adenylyltransferase, gene glgC (ECIAI39_3911), UniProt B7NMJ5, EC 2.7.7.27
  alpha-D-glucose 1-phosphate + ATP + H(+) = ADP-alpha-D-glucose + diphosphate [RHEA:12120]
  Regulation: Allosterically activated by fructose-1,6-bisphosphate (F16BP) and inhibited by AMP.
  Evidence for the pathway: by sequence model

Pathway: glycogen biosynthesis (glycan biosynthesis) in Escherichia coli O7:K1 (strain IAI39 / ExPEC).
